T-box(Leu) regulon
Clostridium botulinum A str. ATCC 3502, RegPrecise 3

Biological process: Amino acid metabolism
Effector: Leu-tRNA
Regulator family: RF00230
Regulog: T-box(Leu) - Clostridiaceae
Regulator type: RNA regulatory element
Size: 1 genes in 1 operons
Method: comparative genomics reconstruction; positions are relative to the first gene's start codon

Regulated operons:
Operon leuS
  Element: ATTAAAGGCTTTGAA... at -308 (score 134.4)
  leuS (CBO0186): Leucyl-tRNA synthetase (EC 6.1.1.4)
